# Tricalcium phosphate
KEGG drug D00938
Also called: Posture (TN)

Properties:
Formula: 2PO4. 3Ca
Exact mass: 309.7946
Mol weight: 310.1767

Efficacy:
Supplement (calcium)

Interactions:
Drug interaction

Class:
Gastrointestinal agent
DG01980  Calcium

Classification:
Anatomical Therapeutic Chemical (ATC) classification > A ALIMENTARY TRACT AND METABOLISM > A12 MINERAL SUPPLEMENTS > A12A CALCIUM > A12AA Calcium > A12AA01 Calcium phosphate
Drug groups > Gastrointestinal agent > DG01980  Calcium > DG00134  Calcium phosphate

Comment:
Same as: C08136
ATC code: A12AA01
Chemical structure group: DG00134
Product (DG00134): D00937<JP>

Cross-references:
CAS: 7758-87-4
PubChem: 7848001
ChEBI: 9679
LigandBox: D00938
NIKKAJI: J203.596K J399.762F
